A drug

[Properties]
* Formula: C8H14N3O6P. 2H2O
* Exact mass: 315.0832
* Mol weight: 315.22

[Efficacy]
* Antiviral, DNA polymerase inhibitor

[Diseases]
* Cytomegalovirus retinitis

[Targets]
* HCMV DNA polymerase

[Pathways of the targets]
* Viral replication (ko03240)

[Interactions]
* Drug interaction

[Class]
* Antiviral
* DG01937  Anti-cytomegalovirus agent

This drug is Cidofovir (USAN/INN).
KEGG drug D00273
Also called: Cidofovir dihydrate; Vistide (TN)

[Classification]
* Anatomical Therapeutic Chemical (ATC) classification > J ANTIINFECTIVES FOR SYSTEMIC USE > J05 ANTIVIRALS FOR SYSTEMIC USE > J05A DIRECT ACTING ANTIVIRALS > J05AB Nucleosides and nucleotides excl. reverse transcriptase inhibitors > J05AB12 Cidofovir
* USP drug classification > Antivirals > Anti-cytomegalovirus (CMV) Agents > Cidofovir
* Drug groups > Antiviral > DG01937  Anti-cytomegalovirus agent > DG00648  Cidofovir
* Drug classes > Antiviral > DG01937  Anti-cytomegalovirus agent
* Antimicrobials > Antivirals > Genome replication inhibitor > Herpesvirus DNA polymerase inhibitor

[Comment]
* ATC code: J05AB12
* Chemical structure group: DG00648
* Product (DG00648): D00273<US>

[Cross-references]
* CAS: 149394-66-1
* PubChem: 7847339
* ChEBI: 59495
* LigandBox: D00273
